# References for The Lysosomal 7-TMS (TM7SF1) Family (TC 9.B.123)

Gao J., Xia L., Lu M., Zhang B., Chen Y., Xu R. and Wang L. (2012). TM7SF1 (GPR137B): a novel lysosome integral membrane protein. Mol Biol Rep. 39(9):8883-9.
Patel, K.B., E. Toh, X.B. Fernandez, A. Hanuszkiewicz, G.G. Hardy, Y.V. Brun, M.A. Bernards, and M.A. Valvano. (2012). Functional characterization of UDP-glucose:undecaprenyl-phosphate glucose-1-phosphate transferases of Escherichia coli and Caulobacter crescentus. J. Bacteriol. 194: 2646-2657.